diisononyl phthalate
Mammalia, Comparative Toxicogenomics Database, MeSH C012125

Diisononyl phthalate results in increased expression of protein:
- CYP2B6, CYP3A4 (PMID 21227907)
